Relations of Homo sapiens CCDC89 in Comparative Toxicogenomics Database, through Pathway Commons
Gene-to-gene relations here were derived automatically, often by joining two papers through a shared chemical. They need not mean that one gene acts on the other.

CCDC89 is affected by Arsenic [PMID 25304211]; BKM120 [PMID 36139627]; CGP 52608 [PMID 28238834]; aflatoxin B1 [PMID 22100608]; aristolochic acid A [PMID 33212167]; benzo[a]pyrene [PMID 27901495]; dioxygen [PMID 26516004]; iron dichloride [PMID 35984750]; rotenone [PMID 29955902]; sotorasib [PMID 36139627]; temozolomide [PMID 31758290]; trametinib [PMID 36139627].
CCDC89 is in a complex with RORA.